Dexamethasone (part 33 of 41)
Homo sapiens, Comparative Toxicogenomics Database, MeSH D003907

- [INS protein co-treated with Dexamethasone co-treated with 1-Methyl-3-isobutylxanthine co-treated with Indomethacin co-treated with bisphenol S] results in increased expression of SDC4 mRNA (PMID 28628672)
- [INS protein co-treated with Dexamethasone co-treated with 1-Methyl-3-isobutylxanthine co-treated with Indomethacin co-treated with bisphenol S] results in increased expression of SDF2L1 mRNA (PMID 28628672)
- [INS protein co-treated with Dexamethasone co-treated with 1-Methyl-3-isobutylxanthine co-treated with Indomethacin co-treated with bisphenol S] results in increased expression of SEC11C mRNA (PMID 28628672)
- [INS protein co-treated with Dexamethasone co-treated with 1-Methyl-3-isobutylxanthine co-treated with Indomethacin co-treated with bisphenol S] results in increased expression of SEMA4F mRNA (PMID 28628672)
- [INS protein co-treated with Dexamethasone co-treated with 1-Methyl-3-isobutylxanthine co-treated with Indomethacin co-treated with bisphenol S] results in increased expression of SERPINA3 mRNA (PMID 28628672)
- [INS protein co-treated with Dexamethasone co-treated with 1-Methyl-3-isobutylxanthine co-treated with Indomethacin co-treated with bisphenol S] results in increased expression of SKA2 mRNA (PMID 28628672)
- [INS protein co-treated with Dexamethasone co-treated with 1-Methyl-3-isobutylxanthine co-treated with Indomethacin co-treated with bisphenol S] results in increased expression of SLC25A1 mRNA (PMID 28628672)
- [INS protein co-treated with Dexamethasone co-treated with 1-Methyl-3-isobutylxanthine co-treated with Indomethacin co-treated with bisphenol S] results in increased expression of SLC27A3 mRNA (PMID 28628672)
- [INS protein co-treated with Dexamethasone co-treated with 1-Methyl-3-isobutylxanthine co-treated with Indomethacin co-treated with bisphenol S] results in increased expression of SLC29A3 mRNA (PMID 28628672)
- [INS protein co-treated with Dexamethasone co-treated with 1-Methyl-3-isobutylxanthine co-treated with Indomethacin co-treated with bisphenol S] results in increased expression of SLC2A14 mRNA (PMID 28628672)
- [INS protein co-treated with Dexamethasone co-treated with 1-Methyl-3-isobutylxanthine co-treated with Indomethacin co-treated with bisphenol S] results in increased expression of SLC41A3 mRNA (PMID 28628672)
- [INS protein co-treated with Dexamethasone co-treated with 1-Methyl-3-isobutylxanthine co-treated with Indomethacin co-treated with bisphenol S] results in increased expression of SLC66A3 mRNA (PMID 28628672)
- [INS protein co-treated with Dexamethasone co-treated with 1-Methyl-3-isobutylxanthine co-treated with Indomethacin co-treated with bisphenol S] results in increased expression of SMAD1 mRNA (PMID 28628672)
- [INS protein co-treated with Dexamethasone co-treated with 1-Methyl-3-isobutylxanthine co-treated with Indomethacin co-treated with bisphenol S] results in increased expression of SMARCA2 mRNA (PMID 28628672)
- [INS protein co-treated with Dexamethasone co-treated with 1-Methyl-3-isobutylxanthine co-treated with Indomethacin co-treated with bisphenol S] results in increased expression of SMIM7 mRNA (PMID 28628672)
- [INS protein co-treated with Dexamethasone co-treated with 1-Methyl-3-isobutylxanthine co-treated with Indomethacin co-treated with bisphenol S] results in increased expression of SMOC2 mRNA (PMID 28628672)
- [INS protein co-treated with Dexamethasone co-treated with 1-Methyl-3-isobutylxanthine co-treated with Indomethacin co-treated with bisphenol S] results in increased expression of SNAPC5 mRNA (PMID 28628672)
- [INS protein co-treated with Dexamethasone co-treated with 1-Methyl-3-isobutylxanthine co-treated with Indomethacin co-treated with bisphenol S] results in increased expression of SNRNP40 mRNA (PMID 28628672)
- [INS protein co-treated with Dexamethasone co-treated with 1-Methyl-3-isobutylxanthine co-treated with Indomethacin co-treated with bisphenol S] results in increased expression of SNRPE mRNA (PMID 28628672)
- [INS protein co-treated with Dexamethasone co-treated with 1-Methyl-3-isobutylxanthine co-treated with Indomethacin co-treated with bisphenol S] results in increased expression of SNRPG mRNA (PMID 28628672)
- [INS protein co-treated with Dexamethasone co-treated with 1-Methyl-3-isobutylxanthine co-treated with Indomethacin co-treated with bisphenol S] results in increased expression of SNRPGP10 mRNA (PMID 28628672)
- [INS protein co-treated with Dexamethasone co-treated with 1-Methyl-3-isobutylxanthine co-treated with Indomethacin co-treated with bisphenol S] results in increased expression of SNX2 mRNA (PMID 28628672)
- [INS protein co-treated with Dexamethasone co-treated with 1-Methyl-3-isobutylxanthine co-treated with Indomethacin co-treated with bisphenol S] results in increased expression of SOX4 mRNA (PMID 28628672)
- [INS protein co-treated with Dexamethasone co-treated with 1-Methyl-3-isobutylxanthine co-treated with Indomethacin co-treated with bisphenol S] results in increased expression of SPAG4 mRNA (PMID 28628672)
- [INS protein co-treated with Dexamethasone co-treated with 1-Methyl-3-isobutylxanthine co-treated with Indomethacin co-treated with bisphenol S] results in increased expression of SPMIP6 mRNA (PMID 28628672)
- [INS protein co-treated with Dexamethasone co-treated with 1-Methyl-3-isobutylxanthine co-treated with Indomethacin co-treated with bisphenol S] results in increased expression of SPRY1 mRNA (PMID 28628672)
- [INS protein co-treated with Dexamethasone co-treated with 1-Methyl-3-isobutylxanthine co-treated with Indomethacin co-treated with bisphenol S] results in increased expression of SQLE mRNA (PMID 28628672)
- [INS protein co-treated with Dexamethasone co-treated with 1-Methyl-3-isobutylxanthine co-treated with Indomethacin co-treated with bisphenol S] results in increased expression of SQSTM1 mRNA (PMID 28628672)
- [INS protein co-treated with Dexamethasone co-treated with 1-Methyl-3-isobutylxanthine co-treated with Indomethacin co-treated with bisphenol S] results in increased expression of SSBP3 mRNA (PMID 28628672)
- [INS protein co-treated with Dexamethasone co-treated with 1-Methyl-3-isobutylxanthine co-treated with Indomethacin co-treated with bisphenol S] results in increased expression of SSPN mRNA (PMID 28628672)
- [INS protein co-treated with Dexamethasone co-treated with 1-Methyl-3-isobutylxanthine co-treated with Indomethacin co-treated with bisphenol S] results in increased expression of ST20-AS1 mRNA (PMID 28628672)
- [INS protein co-treated with Dexamethasone co-treated with 1-Methyl-3-isobutylxanthine co-treated with Indomethacin co-treated with bisphenol S] results in increased expression of STARD5 mRNA (PMID 28628672)
- [INS protein co-treated with Dexamethasone co-treated with 1-Methyl-3-isobutylxanthine co-treated with Indomethacin co-treated with bisphenol S] results in increased expression of STAU2 mRNA (PMID 28628672)
- [INS protein co-treated with Dexamethasone co-treated with 1-Methyl-3-isobutylxanthine co-treated with Indomethacin co-treated with bisphenol S] results in increased expression of STEEP1 mRNA (PMID 28628672)
- [INS protein co-treated with Dexamethasone co-treated with 1-Methyl-3-isobutylxanthine co-treated with Indomethacin co-treated with bisphenol S] results in increased expression of STX8 mRNA (PMID 28628672)
- [INS protein co-treated with Dexamethasone co-treated with 1-Methyl-3-isobutylxanthine co-treated with Indomethacin co-treated with bisphenol S] results in increased expression of SUB1 mRNA (PMID 28628672)
- [INS protein co-treated with Dexamethasone co-treated with 1-Methyl-3-isobutylxanthine co-treated with Indomethacin co-treated with bisphenol S] results in increased expression of SUMO1P3 mRNA (PMID 28628672)
- [INS protein co-treated with Dexamethasone co-treated with 1-Methyl-3-isobutylxanthine co-treated with Indomethacin co-treated with bisphenol S] results in increased expression of SYCP1 mRNA (PMID 28628672)
- [INS protein co-treated with Dexamethasone co-treated with 1-Methyl-3-isobutylxanthine co-treated with Indomethacin co-treated with bisphenol S] results in increased expression of SYNM mRNA (PMID 28628672)
- [INS protein co-treated with Dexamethasone co-treated with 1-Methyl-3-isobutylxanthine co-treated with Indomethacin co-treated with bisphenol S] results in increased expression of TAF11 mRNA (PMID 28628672)
- [INS protein co-treated with Dexamethasone co-treated with 1-Methyl-3-isobutylxanthine co-treated with Indomethacin co-treated with bisphenol S] results in increased expression of TAF13 mRNA (PMID 28628672)
- [INS protein co-treated with Dexamethasone co-treated with 1-Methyl-3-isobutylxanthine co-treated with Indomethacin co-treated with bisphenol S] results in increased expression of TAOK2 mRNA (PMID 28628672)
- [INS protein co-treated with Dexamethasone co-treated with 1-Methyl-3-isobutylxanthine co-treated with Indomethacin co-treated with bisphenol S] results in increased expression of TBC1D9 mRNA (PMID 28628672)
- [INS protein co-treated with Dexamethasone co-treated with 1-Methyl-3-isobutylxanthine co-treated with Indomethacin co-treated with bisphenol S] results in increased expression of TFCP2 mRNA (PMID 28628672)
- [INS protein co-treated with Dexamethasone co-treated with 1-Methyl-3-isobutylxanthine co-treated with Indomethacin co-treated with bisphenol S] results in increased expression of THAP3 mRNA (PMID 28628672)
- [INS protein co-treated with Dexamethasone co-treated with 1-Methyl-3-isobutylxanthine co-treated with Indomethacin co-treated with bisphenol S] results in increased expression of THOC7 mRNA (PMID 28628672)
- [INS protein co-treated with Dexamethasone co-treated with 1-Methyl-3-isobutylxanthine co-treated with Indomethacin co-treated with bisphenol S] results in increased expression of THRA mRNA (PMID 28628672)
- [INS protein co-treated with Dexamethasone co-treated with 1-Methyl-3-isobutylxanthine co-treated with Indomethacin co-treated with bisphenol S] results in increased expression of TIGD2 mRNA (PMID 28628672)
- [INS protein co-treated with Dexamethasone co-treated with 1-Methyl-3-isobutylxanthine co-treated with Indomethacin co-treated with bisphenol S] results in increased expression of TIMM22 mRNA (PMID 28628672)
- [INS protein co-treated with Dexamethasone co-treated with 1-Methyl-3-isobutylxanthine co-treated with Indomethacin co-treated with bisphenol S] results in increased expression of TLR3 mRNA (PMID 28628672)
- [INS protein co-treated with Dexamethasone co-treated with 1-Methyl-3-isobutylxanthine co-treated with Indomethacin co-treated with bisphenol S] results in increased expression of TMED10 mRNA (PMID 28628672)
- [INS protein co-treated with Dexamethasone co-treated with 1-Methyl-3-isobutylxanthine co-treated with Indomethacin co-treated with bisphenol S] results in increased expression of TMEM179B mRNA (PMID 28628672)
- [INS protein co-treated with Dexamethasone co-treated with 1-Methyl-3-isobutylxanthine co-treated with Indomethacin co-treated with bisphenol S] results in increased expression of TMEM242 mRNA (PMID 28628672)
- [INS protein co-treated with Dexamethasone co-treated with 1-Methyl-3-isobutylxanthine co-treated with Indomethacin co-treated with bisphenol S] results in increased expression of TMEM258 mRNA (PMID 28628672)
- [INS protein co-treated with Dexamethasone co-treated with 1-Methyl-3-isobutylxanthine co-treated with Indomethacin co-treated with bisphenol S] results in increased expression of TMEM30B mRNA (PMID 28628672)
- [INS protein co-treated with Dexamethasone co-treated with 1-Methyl-3-isobutylxanthine co-treated with Indomethacin co-treated with bisphenol S] results in increased expression of TMEM41B mRNA (PMID 28628672)
- [INS protein co-treated with Dexamethasone co-treated with 1-Methyl-3-isobutylxanthine co-treated with Indomethacin co-treated with bisphenol S] results in increased expression of TMEM97 mRNA (PMID 28628672)
- [INS protein co-treated with Dexamethasone co-treated with 1-Methyl-3-isobutylxanthine co-treated with Indomethacin co-treated with bisphenol S] results in increased expression of TNFSF12 mRNA (PMID 28628672)
- [INS protein co-treated with Dexamethasone co-treated with 1-Methyl-3-isobutylxanthine co-treated with Indomethacin co-treated with bisphenol S] results in increased expression of TP53BP2 mRNA (PMID 28628672)
- [INS protein co-treated with Dexamethasone co-treated with 1-Methyl-3-isobutylxanthine co-treated with Indomethacin co-treated with bisphenol S] results in increased expression of TPP1 mRNA (PMID 28628672)
- [INS protein co-treated with Dexamethasone co-treated with 1-Methyl-3-isobutylxanthine co-treated with Indomethacin co-treated with bisphenol S] results in increased expression of TRAPPC2 mRNA (PMID 28628672)
- [INS protein co-treated with Dexamethasone co-treated with 1-Methyl-3-isobutylxanthine co-treated with Indomethacin co-treated with bisphenol S] results in increased expression of TRAPPC6A mRNA (PMID 28628672)
- [INS protein co-treated with Dexamethasone co-treated with 1-Methyl-3-isobutylxanthine co-treated with Indomethacin co-treated with bisphenol S] results in increased expression of TRIM4 mRNA (PMID 28628672)
- [INS protein co-treated with Dexamethasone co-treated with 1-Methyl-3-isobutylxanthine co-treated with Indomethacin co-treated with bisphenol S] results in increased expression of TRPV4 mRNA (PMID 28628672)
- [INS protein co-treated with Dexamethasone co-treated with 1-Methyl-3-isobutylxanthine co-treated with Indomethacin co-treated with bisphenol S] results in increased expression of TSTD2 mRNA (PMID 28628672)
- [INS protein co-treated with Dexamethasone co-treated with 1-Methyl-3-isobutylxanthine co-treated with Indomethacin co-treated with bisphenol S] results in increased expression of TTI1 mRNA (PMID 28628672)
- [INS protein co-treated with Dexamethasone co-treated with 1-Methyl-3-isobutylxanthine co-treated with Indomethacin co-treated with bisphenol S] results in increased expression of TYW2 mRNA (PMID 28628672)
- [INS protein co-treated with Dexamethasone co-treated with 1-Methyl-3-isobutylxanthine co-treated with Indomethacin co-treated with bisphenol S] results in increased expression of U2AF1L4 mRNA (PMID 28628672)
- [INS protein co-treated with Dexamethasone co-treated with 1-Methyl-3-isobutylxanthine co-treated with Indomethacin co-treated with bisphenol S] results in increased expression of UBE2H mRNA (PMID 28628672)
- [INS protein co-treated with Dexamethasone co-treated with 1-Methyl-3-isobutylxanthine co-treated with Indomethacin co-treated with bisphenol S] results in increased expression of UBE2T mRNA (PMID 28628672)
- [INS protein co-treated with Dexamethasone co-treated with 1-Methyl-3-isobutylxanthine co-treated with Indomethacin co-treated with bisphenol S] results in increased expression of UBE2V1 mRNA (PMID 28628672)
- [INS protein co-treated with Dexamethasone co-treated with 1-Methyl-3-isobutylxanthine co-treated with Indomethacin co-treated with bisphenol S] results in increased expression of UBE2W mRNA (PMID 28628672)
- [INS protein co-treated with Dexamethasone co-treated with 1-Methyl-3-isobutylxanthine co-treated with Indomethacin co-treated with bisphenol S] results in increased expression of UGCG mRNA (PMID 28628672)
- [INS protein co-treated with Dexamethasone co-treated with 1-Methyl-3-isobutylxanthine co-treated with Indomethacin co-treated with bisphenol S] results in increased expression of UNC50 mRNA (PMID 28628672)
- [INS protein co-treated with Dexamethasone co-treated with 1-Methyl-3-isobutylxanthine co-treated with Indomethacin co-treated with bisphenol S] results in increased expression of USP53 mRNA (PMID 28628672)
- [INS protein co-treated with Dexamethasone co-treated with 1-Methyl-3-isobutylxanthine co-treated with Indomethacin co-treated with bisphenol S] results in increased expression of USP7 mRNA (PMID 28628672)
- [INS protein co-treated with Dexamethasone co-treated with 1-Methyl-3-isobutylxanthine co-treated with Indomethacin co-treated with bisphenol S] results in increased expression of UTP11 mRNA (PMID 28628672)
- [INS protein co-treated with Dexamethasone co-treated with 1-Methyl-3-isobutylxanthine co-treated with Indomethacin co-treated with bisphenol S] results in increased expression of VCAM1 mRNA (PMID 28628672)
- [INS protein co-treated with Dexamethasone co-treated with 1-Methyl-3-isobutylxanthine co-treated with Indomethacin co-treated with bisphenol S] results in increased expression of VGLL4 mRNA (PMID 28628672)
- [INS protein co-treated with Dexamethasone co-treated with 1-Methyl-3-isobutylxanthine co-treated with Indomethacin co-treated with bisphenol S] results in increased expression of VMA12 mRNA (PMID 28628672)
- [INS protein co-treated with Dexamethasone co-treated with 1-Methyl-3-isobutylxanthine co-treated with Indomethacin co-treated with bisphenol S] results in increased expression of VPS37A mRNA (PMID 28628672)
- [INS protein co-treated with Dexamethasone co-treated with 1-Methyl-3-isobutylxanthine co-treated with Indomethacin co-treated with bisphenol S] results in increased expression of WDR54 mRNA (PMID 28628672)
- [INS protein co-treated with Dexamethasone co-treated with 1-Methyl-3-isobutylxanthine co-treated with Indomethacin co-treated with bisphenol S] results in increased expression of WHAMM mRNA (PMID 28628672)
- [INS protein co-treated with Dexamethasone co-treated with 1-Methyl-3-isobutylxanthine co-treated with Indomethacin co-treated with bisphenol S] results in increased expression of WSB2 mRNA (PMID 28628672)
- [INS protein co-treated with Dexamethasone co-treated with 1-Methyl-3-isobutylxanthine co-treated with Indomethacin co-treated with bisphenol S] results in increased expression of XPA mRNA (PMID 28628672)
- [INS protein co-treated with Dexamethasone co-treated with 1-Methyl-3-isobutylxanthine co-treated with Indomethacin co-treated with bisphenol S] results in increased expression of ZDHHC1 mRNA (PMID 28628672)
- [INS protein co-treated with Dexamethasone co-treated with 1-Methyl-3-isobutylxanthine co-treated with Indomethacin co-treated with bisphenol S] results in increased expression of ZFAND2A mRNA (PMID 28628672)
- [INS protein co-treated with Dexamethasone co-treated with 1-Methyl-3-isobutylxanthine co-treated with Indomethacin co-treated with bisphenol S] results in increased expression of ZFAND5 mRNA (PMID 28628672)
- [INS protein co-treated with Dexamethasone co-treated with 1-Methyl-3-isobutylxanthine co-treated with Indomethacin co-treated with bisphenol S] results in increased expression of ZFP36L2 mRNA (PMID 28628672)
- [INS protein co-treated with Dexamethasone co-treated with 1-Methyl-3-isobutylxanthine co-treated with Indomethacin co-treated with bisphenol S] results in increased expression of ZFYVE1 mRNA (PMID 28628672)
- [INS protein co-treated with Dexamethasone co-treated with 1-Methyl-3-isobutylxanthine co-treated with Indomethacin co-treated with bisphenol S] results in increased expression of ZNF17 mRNA (PMID 28628672)
- [INS protein co-treated with Dexamethasone co-treated with 1-Methyl-3-isobutylxanthine co-treated with Indomethacin co-treated with bisphenol S] results in increased expression of ZNF232 mRNA (PMID 28628672)
- [INS protein co-treated with Dexamethasone co-treated with 1-Methyl-3-isobutylxanthine co-treated with Indomethacin co-treated with bisphenol S] results in increased expression of ZNF248 mRNA (PMID 28628672)
- [INS protein co-treated with Dexamethasone co-treated with 1-Methyl-3-isobutylxanthine co-treated with Indomethacin co-treated with bisphenol S] results in increased expression of ZNF287 mRNA (PMID 28628672)
- [INS protein co-treated with Dexamethasone co-treated with 1-Methyl-3-isobutylxanthine co-treated with Indomethacin co-treated with bisphenol S] results in increased expression of ZNF2 mRNA (PMID 28628672)
- [INS protein co-treated with Dexamethasone co-treated with 1-Methyl-3-isobutylxanthine co-treated with Indomethacin co-treated with bisphenol S] results in increased expression of ZNF397 mRNA (PMID 28628672)
- [INS protein co-treated with Dexamethasone co-treated with 1-Methyl-3-isobutylxanthine co-treated with Indomethacin co-treated with bisphenol S] results in increased expression of ZNF436-AS1 mRNA (PMID 28628672)
- [INS protein co-treated with Dexamethasone co-treated with 1-Methyl-3-isobutylxanthine co-treated with Indomethacin co-treated with bisphenol S] results in increased expression of ZNF439 mRNA (PMID 28628672)
- [INS protein co-treated with Dexamethasone co-treated with 1-Methyl-3-isobutylxanthine co-treated with Indomethacin co-treated with bisphenol S] results in increased expression of ZNF473 mRNA (PMID 28628672)
- [INS protein co-treated with Dexamethasone co-treated with 1-Methyl-3-isobutylxanthine co-treated with Indomethacin co-treated with bisphenol S] results in increased expression of ZNF532 mRNA (PMID 28628672)
- [INS protein co-treated with Dexamethasone co-treated with 1-Methyl-3-isobutylxanthine co-treated with Indomethacin co-treated with bisphenol S] results in increased expression of ZNF572 mRNA (PMID 28628672)
- [INS protein co-treated with Dexamethasone co-treated with 1-Methyl-3-isobutylxanthine co-treated with Indomethacin co-treated with bisphenol S] results in increased expression of ZNF57 mRNA (PMID 28628672)
- [INS protein co-treated with Dexamethasone co-treated with 1-Methyl-3-isobutylxanthine co-treated with Indomethacin co-treated with bisphenol S] results in increased expression of ZNF624 mRNA (PMID 28628672)
- [INS protein co-treated with Dexamethasone co-treated with 1-Methyl-3-isobutylxanthine co-treated with Indomethacin co-treated with bisphenol S] results in increased expression of ZRANB3 mRNA (PMID 28628672)
- [INS protein co-treated with Dexamethasone co-treated with 1-Methyl-3-isobutylxanthine co-treated with Indomethacin co-treated with bisphenol S] results in increased expression of ZSCAN9 mRNA (PMID 28628672)
- [INS protein co-treated with Dexamethasone co-treated with 1-Methyl-3-isobutylxanthine co-treated with Indomethacin co-treated with bisphenol S] results in increased expression of ZUP1 mRNA (PMID 28628672)
- [INS protein co-treated with Dexamethasone co-treated with 1-Methyl-3-isobutylxanthine co-treated with Indomethacin co-treated with bisphenol S] results in increased expression of ZWINT mRNA (PMID 28628672)
- [INS protein co-treated with Dexamethasone co-treated with 1-Methyl-3-isobutylxanthine co-treated with Indomethacin] results in decreased expression of ITGA11 mRNA (PMID 28628672)
- [INS protein co-treated with Dexamethasone co-treated with 1-Methyl-3-isobutylxanthine co-treated with Indomethacin] results in decreased expression of ITPR3 mRNA (PMID 28628672)
- [INS protein co-treated with Dexamethasone co-treated with 1-Methyl-3-isobutylxanthine co-treated with Indomethacin] results in decreased expression of KCNMA1 mRNA (PMID 28628672)
- [INS protein co-treated with Dexamethasone co-treated with 1-Methyl-3-isobutylxanthine co-treated with Indomethacin] results in decreased expression of KIRREL3 mRNA (PMID 28628672)
- [INS protein co-treated with Dexamethasone co-treated with 1-Methyl-3-isobutylxanthine co-treated with Indomethacin] results in decreased expression of KRT18 mRNA (PMID 28628672)
- [INS protein co-treated with Dexamethasone co-treated with 1-Methyl-3-isobutylxanthine co-treated with Indomethacin] results in decreased expression of KRT18P55 mRNA (PMID 28628672)
- [INS protein co-treated with Dexamethasone co-treated with 1-Methyl-3-isobutylxanthine co-treated with Indomethacin] results in decreased expression of KRT19 mRNA (PMID 28628672)
- [INS protein co-treated with Dexamethasone co-treated with 1-Methyl-3-isobutylxanthine co-treated with Indomethacin] results in decreased expression of KRT34 mRNA (PMID 28628672)
- [INS protein co-treated with Dexamethasone co-treated with 1-Methyl-3-isobutylxanthine co-treated with Indomethacin] results in decreased expression of LACC1 mRNA (PMID 28628672)
- [INS protein co-treated with Dexamethasone co-treated with 1-Methyl-3-isobutylxanthine co-treated with Indomethacin] results in decreased expression of LOXL4 mRNA (PMID 28628672)
- [INS protein co-treated with Dexamethasone co-treated with 1-Methyl-3-isobutylxanthine co-treated with Indomethacin] results in decreased expression of LPXN mRNA (PMID 28628672)
- [INS protein co-treated with Dexamethasone co-treated with 1-Methyl-3-isobutylxanthine co-treated with Indomethacin] results in decreased expression of MALL mRNA (PMID 28628672)
- [INS protein co-treated with Dexamethasone co-treated with 1-Methyl-3-isobutylxanthine co-treated with Indomethacin] results in decreased expression of MAPK13 mRNA (PMID 28628672)
- [INS protein co-treated with Dexamethasone co-treated with 1-Methyl-3-isobutylxanthine co-treated with Indomethacin] results in decreased expression of MARCHF4 mRNA (PMID 28628672)
- [INS protein co-treated with Dexamethasone co-treated with 1-Methyl-3-isobutylxanthine co-treated with Indomethacin] results in decreased expression of MEGF6 mRNA (PMID 28628672)
- [INS protein co-treated with Dexamethasone co-treated with 1-Methyl-3-isobutylxanthine co-treated with Indomethacin] results in decreased expression of MEI1 mRNA (PMID 28628672)
- [INS protein co-treated with Dexamethasone co-treated with 1-Methyl-3-isobutylxanthine co-treated with Indomethacin] results in decreased expression of OCIAD2 mRNA (PMID 28628672)
- [INS protein co-treated with Dexamethasone co-treated with 1-Methyl-3-isobutylxanthine co-treated with Indomethacin] results in decreased expression of PEAR1 mRNA (PMID 28628672)
- [INS protein co-treated with Dexamethasone co-treated with 1-Methyl-3-isobutylxanthine co-treated with Indomethacin] results in decreased expression of PLEK2 mRNA (PMID 28628672)
- [INS protein co-treated with Dexamethasone co-treated with 1-Methyl-3-isobutylxanthine co-treated with Indomethacin] results in decreased expression of PODXL mRNA (PMID 28628672)
- [INS protein co-treated with Dexamethasone co-treated with 1-Methyl-3-isobutylxanthine co-treated with Indomethacin] results in decreased expression of PPP1R13L mRNA (PMID 28628672)
- [INS protein co-treated with Dexamethasone co-treated with 1-Methyl-3-isobutylxanthine co-treated with Indomethacin] results in decreased expression of PRPS1L1 mRNA (PMID 28628672)
- [INS protein co-treated with Dexamethasone co-treated with 1-Methyl-3-isobutylxanthine co-treated with Indomethacin] results in decreased expression of PRSS12 mRNA (PMID 28628672)
- [INS protein co-treated with Dexamethasone co-treated with 1-Methyl-3-isobutylxanthine co-treated with Indomethacin] results in decreased expression of PSG8 mRNA (PMID 28628672)
- [INS protein co-treated with Dexamethasone co-treated with 1-Methyl-3-isobutylxanthine co-treated with Indomethacin] results in decreased expression of PTGIR mRNA (PMID 28628672)
- [INS protein co-treated with Dexamethasone co-treated with 1-Methyl-3-isobutylxanthine co-treated with Indomethacin] results in decreased expression of RAB3B mRNA (PMID 28628672)
- [INS protein co-treated with Dexamethasone co-treated with 1-Methyl-3-isobutylxanthine co-treated with Indomethacin] results in decreased expression of RHBDF2 mRNA (PMID 28628672)
- [INS protein co-treated with Dexamethasone co-treated with 1-Methyl-3-isobutylxanthine co-treated with Indomethacin] results in decreased expression of SBSPON mRNA (PMID 28628672)
- [INS protein co-treated with Dexamethasone co-treated with 1-Methyl-3-isobutylxanthine co-treated with Indomethacin] results in decreased expression of SEMA7A mRNA (PMID 28628672)
- [INS protein co-treated with Dexamethasone co-treated with 1-Methyl-3-isobutylxanthine co-treated with Indomethacin] results in decreased expression of SH2D4A mRNA (PMID 28628672)
- [INS protein co-treated with Dexamethasone co-treated with 1-Methyl-3-isobutylxanthine co-treated with Indomethacin] results in decreased expression of SLC7A5 mRNA (PMID 28628672)
- [INS protein co-treated with Dexamethasone co-treated with 1-Methyl-3-isobutylxanthine co-treated with Indomethacin] results in decreased expression of SMYD3 mRNA (PMID 28628672)
- [INS protein co-treated with Dexamethasone co-treated with 1-Methyl-3-isobutylxanthine co-treated with Indomethacin] results in decreased expression of SSTR1 mRNA (PMID 28628672)
- [INS protein co-treated with Dexamethasone co-treated with 1-Methyl-3-isobutylxanthine co-treated with Indomethacin] results in decreased expression of STING1 mRNA (PMID 28628672)
- [INS protein co-treated with Dexamethasone co-treated with 1-Methyl-3-isobutylxanthine co-treated with Indomethacin] results in decreased expression of SULF1 mRNA (PMID 28628672)
- [INS protein co-treated with Dexamethasone co-treated with 1-Methyl-3-isobutylxanthine co-treated with Indomethacin] results in decreased expression of SYNJ2 mRNA (PMID 28628672)
- [INS protein co-treated with Dexamethasone co-treated with 1-Methyl-3-isobutylxanthine co-treated with Indomethacin] results in decreased expression of TCF7 mRNA (PMID 28628672)
- [INS protein co-treated with Dexamethasone co-treated with 1-Methyl-3-isobutylxanthine co-treated with Indomethacin] results in decreased expression of TEK mRNA (PMID 28628672)
- [INS protein co-treated with Dexamethasone co-treated with 1-Methyl-3-isobutylxanthine co-treated with Indomethacin] results in decreased expression of TMEM200A mRNA (PMID 28628672)
- [INS protein co-treated with Dexamethasone co-treated with 1-Methyl-3-isobutylxanthine co-treated with Indomethacin] results in decreased expression of TNXB mRNA (PMID 28628672)
- [INS protein co-treated with Dexamethasone co-treated with 1-Methyl-3-isobutylxanthine co-treated with Indomethacin] results in decreased expression of TOR4A mRNA (PMID 28628672)
